A KEGG ortholog group

This ortholog is Buchavirus homing endonuclease with GIY-YIG motif.
KEGG ortholog K27728
